HIC1 (HIC ZBTB transcriptional repressor 1)
Homo sapiens, CollecTRI

Content: signed transcription factor to target gene interactions collected from curated and text-mined resources

Activated targets (1):
- STAT3 (signal transducer and activator of transcription 3): TRRUST; PMID 24067369

Repressed targets (11):
- ACKR3 (atypical chemokine receptor 3): DoRothEA-A, ExTRI, GEREDB, SIGNOR, TRRUST; PMID 19525223, 23340301
- ATOH1 (atonal bHLH transcription factor 1): ExTRI, GEREDB, NTNU curated; PMID 18347096, 18974104, 22315224
- CDKN1A (cyclin dependent kinase inhibitor 1A): ExTRI, NTNU curated; PMID 23178572
- E2F1 (E2F transcription factor 1): SIGNOR, TRRUST; PMID 19486893
- EFNA1 (ephrin A1): ExTRI, SIGNOR; PMID 20154726
- EPHA2 (EPH receptor A2): ExTRI, SIGNOR, TRRUST; PMID 22184117
- LRP8 (LDL receptor related protein 8): SIGNOR, TRRUST; PMID 24076391
- MYC (MYC proto-oncogene, bHLH transcription factor): SIGNOR, TRRUST; PMID 24067369
- SIRT1 (sirtuin 1): DoRothEA-A, ExTRI, GEREDB, SIGNOR, TRRUST; PMID 16269335, 17638871, 19525223, 19649206, 20693263, 21277938, 22064865, 23704280
- VEGFA (vascular endothelial growth factor A): SIGNOR, TRRUST; PMID 24067369
- VLDLR (very low density lipoprotein receptor): SIGNOR, TRRUST; PMID 24076391

Targets with no sign in the literature, counted as activated by default (10):
- ADRB2 (adrenoceptor beta 2): ExTRI; PMID 22194601
- IGF2 (insulin like growth factor 2): ExTRI; PMID 9269998
- IL6 (interleukin 6): ExTRI; PMID 24067369
- SMARCA4 (SWI/SNF related BAF chromatin remodeling complex subunit ATPase 4): ExTRI; PMID 19015639
- FGFBP1 (fibroblast growth factor binding protein 1): ExTRI; PMID 16690027, 19525223
- CXCL14 (C-X-C motif chemokine ligand 14): ExTRI; PMID 19525223
- HIC1 (HIC ZBTB transcriptional repressor 1): ExTRI; PMID 16301995, 19015639, 19491197, 19649206
- TMPO (thymopoietin): ExTRI; PMID 24747176
- TP53 (tumor protein p53): ExTRI; PMID 19486893
- RASSF1 (Ras association domain family member 1): ExTRI; PMID 12495446
